Organism: Exiguobacterium acetylicum (Brevibacterium acetylicum)

Member: Guanosine-inosine kinase, gene gsk, UniProt O24767, EC 2.7.1.73
  guanosine + ATP => GMP + ADP + H(+) [RHEA:27710] PMID:11129609, PMID:9357959
  inosine + ATP => IMP + ADP + H(+) [RHEA:21140] PMID:11129609, PMID:9357959
  Cofactors: Mg(2+)
  Regulation: Kinase activity is stimulated by pyrimidine nucleotides, especially CMP and CTP, and inhibited by AMP, ADP and GMP (PubMed:9357959). Activity is stimulated by potassium or ammonium ions (PubMed:9357959).
  Evidence for the pathway: curator inference (PMID:9357959)

Pathway: GMP biosynthesis via salvage pathway (purine metabolism) in Exiguobacterium acetylicum (Brevibacterium acetylicum).
